Candidate Homo sapiens genes, from OCR of the figure and alias matching: PIK3CA, PRKCG, PRKCH, PIK3CD, PIK3CG, IRS1, AKT2, PRKCA, PRKCI, PIK3CB, PIK3R4, PRKCQ, INPP5D, KRT10, PIK3R3, PIK3R5, PRKD3, AKT3, AKT1, PRKCE, PRKCD, PRKCZ, PIK3R6, PRKCB

Caption: PI3K/AKT pathway (A) Insulin receptor level processes. (B) Intracellular signaling in PI3K/AKT pathway. The reactions marked by donut (negative feedback) and star (PTEN and PTP) are perturbed in experiments mentioned in
Paper: Regulatory interactions maintaining self-renewal of human embryonic stem cells as revealed through a systems analysis of PI3K/AKT pathway. Shibin Mathew, et al. Bioinformatics. 2014 Aug 15;30(16):2334-2342. PMC4176056, Fig. 1
Pathway figure: PI3K/AKT pathway (A) Insulin receptor level processes
